Siderophore biosynthesis in Ralstonia nicotianae (strain ATCC BAA-1114 / GMI1000) (Ralstonia solanacearum)

Class: Siderophore biosynthesis

Member: N-(2-amino-2-carboxyethyl)-L-glutamate synthase, gene sbnA (RSp0417), UniProt Q8XSQ0, EC 2.5.1.140
  O-phospho-L-serine + L-glutamate = N-[(2S)-2-amino-2-carboxyethyl]-L-glutamate + phosphate + H(+) [RHEA:52384]
  Cofactors: pyridoxal 5'-phosphate
  Evidence for the pathway: by similarity
